FARSB (Homo sapiens): relations recorded in PathBank
These relations were computed from reaction records, so a cited paper may support only one of the underlying steps.

FARSB catalyses a step that precedes the step catalysed by ADSL; AK1; AMPD1 [PMID 1429593, 9857047, 11858721]; APRT; ASNS; DARS1; ENPP1; EPRS1; NARS1; PRPS1L1; SEPHS2.